RHEA:46788: sn-1 acyl-lipid omega-3 desaturase (ferredoxin)

Enzyme classification: EC 1.14.19.36, sn-1 acyl-lipid omega-3 desaturase (ferredoxin)
Equation: a 1-[(6Z,9Z,12Z)-octadectrienoyl]-2-acyl-glycerolipid + 2 reduced [2Fe-2S]-[ferredoxin] + O2 + 2 H(+) = a 1-[(6Z,9Z,12Z,15Z)-octadectetraenoyl]-2-acyl-glycerolipid + 2 oxidized [2Fe-2S]-[ferredoxin] + 2 H2O
Left side:
- a 1-[(6Z,9Z,12Z)-octadectrienoyl]-2-acyl-glycerolipid [1-γ-linolenoyl 2-acylglycerolipid]: CHEBI:87017; formula C22H34O5R2, charge 0; SMILES *OC[C@@H](COC(=O)CCCC/C=C\C/C=C\C/C=C\CCCCC)OC(*)=O
- O2 [dioxygen]: CHEBI:15379; formula O2, charge 0; SMILES O=O
- 2 x reduced [2Fe-2S]-[ferredoxin]: GENERIC:10001; reactive part [2Fe-2S](1+) (CHEBI:33738)
- 2 x H(+) [hydron]: CHEBI:15378; formula H, charge 1; SMILES [H+]
Right side:
- a 1-[(6Z,9Z,12Z,15Z)-octadectetraenoyl]-2-acyl-glycerolipid [1-[(6Z,9Z,12Z,15Z)-octadec-6,9,12,15-tetraenoyl]-2-acylglycerolipid]: CHEBI:87024; formula C22H32O5R2, charge 0; SMILES *OC[C@@H](COC(=O)CCCC/C=C\C/C=C\C/C=C\C/C=C\CC)OC(*)=O
- 2 x oxidized [2Fe-2S]-[ferredoxin]: GENERIC:10000; reactive part [2Fe-2S](2+) (CHEBI:33737)
- 2 x H2O [water]: CHEBI:15377; formula H2O, charge 0; SMILES O
Reaction SMILES (left to right): *OC[C@@H](COC(=O)CCCC/C=C\C/C=C\C/C=C\CCCCC)OC(*)=O.S1[Fe]S[Fe+]1.S1[Fe]S[Fe+]1.O=O.[H+].[H+]>>*OC[C@@H](COC(=O)CCCC/C=C\C/C=C\C/C=C\C/C=C\CC)OC(*)=O.S1[Fe+]S[Fe+]1.S1[Fe+]S[Fe+]1.[H]O[H].[H]O[H]
Status: approved, chemically balanced.
Cross-references: MetaCyc RXN-16070

Enzymes curated in Swiss-Prot (2 proteins, 2 organisms):
- Synechocystis sp. (strain ATCC 27184 / PCC 6803 / Kazusa): desB, sn-1 acyl-lipid omega-3 desaturase (ferredoxin) (Q79EF1; physiological direction left-to-right; experimental; PMID:7524725)
- Nostoc sp. (strain 36): desB, sn-1 acyl-lipid omega-3 desaturase (ferredoxin) (Q704F0; physiological direction left-to-right; by similarity)

Literature: PMID:7524725
